# RhgR - Bacillales

Organism: Bacillales
Source: RegPrecise 3
Regulator type: Transcription factor
Regulation mode: activator
Genomes: Bacillus subtilis subsp. subtilis str. 168 (12 genes); Bacillus licheniformis DSM 13 (15 genes); Paenibacillus sp. JDR-2 (3 genes)
Most common sites: CTCTGTTTTTT-(10)-CACTGTTTTTT, CTCTGTTTTTT-(10)-CTCTGTTTTTT, GTCTGTTTTTT-(10)-CACTGGTTATT, CACTGGTTATT-(10)-CTCTCCTTTTT

Regulated gene orthologs, most conserved first:
- rhiL (Putatuve rhamnogalacturonides ABC transporter, substrate-binding protein): 3 of 3 genomes (BSU06970, BLi01368, Pjdr2_3535)
- rhiF (Putatuve rhamnogalacturonides ABC transporter, permease component 1): 3 of 3 genomes (BSU06980, BLi01369, Pjdr2_3534)
- rhiG (Putatuve rhamnogalacturonides ABC transporter, permease component 2): 3 of 3 genomes (BSU06990, BLi01370, Pjdr2_3533)
- rhiN1 (Rhamnogalacturonyl hydrolase (EC 3.2.1.172)): 2 of 3 genomes (BSU07000, BLi01371)
- rhgR (Transcriptional regulator of rhamnogalacturonan utilization, AraC family): 2 of 3 genomes (BSU07010, BLi01372)
- yesT (Rhamnogalacturonan acetylesterase): 2 of 3 genomes (BSU07020, BLi01373)
- yesU (Hypothetical protein): 2 of 3 genomes (BSU07030, BLi01374)
- yesV (Putative integral inner membrane component): 2 of 3 genomes (BSU07040, BLi01375)
- yesW (Predicted rhamnogalacturonan lyase in rhamnose utilization cluster): 2 of 3 genomes (BSU07050, BLi01376)
- yesX (Predicted rhamnogalacturonan lyase in rhamnose utilization cluster): 2 of 3 genomes (BSU07060, BLi01379)
- yesY (Possible rhamnogalacturan acetylesterase): 2 of 3 genomes (BSU07070, BLi01381)
- yesZ (Beta-galactosidase (EC 3.2.1.23)): 2 of 3 genomes (BSU07080, BLi01382)
- yghZ (Putative ion-channel protein): 1 of 3 genomes (BLi01380)

Biological process: Rhamnogalacturonides utilization
Regulator family: AraC
